hsa-miR-602
Organism: Homo sapiens
Identifier: MIMAT0003270

Regulation collected from pathway and interaction resources:
- HIF1A (Hypoxia-inducible factor 1-alpha) induces transcription of hsa-miR-602 [TransmiR; PMID 27783707]